MNXR164356: reaction in the MetaNetX namespace

Reaction: an ambE non-ribosomal peptide synthase + L-glutamyl-5'-AMP = H(+) + AMP + O-[S-(L-glutamyl)pantetheine-4'-phosphoryl]serine residue
Mass and charge balanced.
Compounds:
- an ambE non-ribosomal peptide synthase (MNXM1089662; metacycM:AmbE), C14H25N3O8PS*2, charge -1, SMILES [*]N[C@@H](COP(=O)([O-])OCC(C)(C)[C@@H](O)C(=O)NCCC(=O)NCCS)C([*])=O
- L-glutamyl-5'-AMP (MNXM747803; chebi:144941), C15H20N6O10P, charge -1, SMILES NC1=NC=NC2=C1N=CN2[C@@H]1O[C@H](COP(=O)([O-])OC(=O)[C@@H]([NH3+])CCC(=O)[O-])[C@@H](O)[C@H]1O
- H(+) (MNXM1; mnx:PROTON), H, charge 1, SMILES [H+]
- AMP (MNXM728294; chebi:456215), C10H12N5O7P, charge -2, SMILES NC1=NC=NC2=C1N=CN2[C@@H]1O[C@H](COP(=O)([O-])[O-])[C@@H](O)[C@H]1O
- O-[S-(L-glutamyl)pantetheine-4'-phosphoryl]serine residue (MNXM743465; chebi:144960), C19H32N4O11PS*2, charge -1, SMILES [*]N[C@@H](COP(=O)([O-])OCC(C)(C)[C@@H](O)C(=O)NCCC(=O)NCCSC(=O)[C@@H]([NH3+])CCC(=O)[O-])C([*])=O

The same reaction in each source database:
- MetaCyc RXN-19484: (L-glutamyl)adenylate + an ambE non-ribosomal peptide synthase => L-glutamyl-[ambE non-ribosomal peptide synthase] + AMP + H+
